Organism: Bacillus licheniformis (strain ATCC 14580 / DSM 13 / JCM 2505 / CCUG 7422 / NBRC 12200 / NCIMB 9375 / NCTC 10341 / NRRL NRS-1264 / Gibson 46)

Sub-pathway: AMP from IMP
Step 1 of 2: Adenylosuccinate synthetase, gene purA (BLi04341), UniProt Q65CR5, EC 6.3.4.4
  IMP + L-aspartate + GTP = N(6)-(1,2-dicarboxyethyl)-AMP + GDP + phosphate + 2 H(+) [RHEA:15753]
  Cofactors: Mg(2+)
  Location: Cytoplasm
  Function: Plays an important role in the de novo pathway of purine nucleotide biosynthesis. Catalyzes the first committed step in the biosynthesis of AMP from IMP.
  Evidence for the pathway: by sequence model

Pathway: AMP biosynthesis via de novo pathway (purine metabolism) in Bacillus licheniformis (strain ATCC 14580 / DSM 13 / JCM 2505 / CCUG 7422 / NBRC 12200 / NCIMB 9375 / NCTC 10341 / NRRL NRS-1264 / Gibson 46).
